Pathway: (S)-allantoin degradation
Organism: Escherichia coli O6:K15:H31 (strain 536 / UPEC)

Class: Nitrogen metabolism

Member: Ureidoglycolate lyase, gene allA (ECP_0566), UniProt Q0TKD6, EC 4.3.2.3
  (S)-ureidoglycolate = urea + glyoxylate [RHEA:11304]
  Cofactors: Ni(2+)
  Function: Catalyzes the catabolism of the allantoin degradation intermediate (S)-ureidoglycolate, generating urea and glyoxylate. Involved in the anaerobic utilization of allantoin as sole nitrogen source. Reinforces the induction of genes involved in the degradation of allantoin and glyoxylate by producing glyoxylate.
  Evidence for the pathway: by sequence model

Sub-pathway: allantoate from (S)-allantoin
Step 1 of 1: Allantoinase, gene allB (ECP_0572), UniProt Q0TKD0, EC 3.5.2.5
  (S)-allantoin + H2O = allantoate + H(+) [RHEA:17029]
  Cofactors: Zn(2+)
  Function: Catalyzes the conversion of allantoin (5-ureidohydantoin) to allantoic acid by hydrolytic cleavage of the five-member hydantoin ring.
  Evidence for the pathway: by sequence model
